EC 2.7.10.1: receptor protein-tyrosine kinase (BRENDA) (part 5 of 17)

Gilardi-Hebenstreit, P.; Nieto, M.A.; Frain, M.; Mattei, M.G.; Chestier, A.; Wilkinson, D.G.; Charnay, P. An Eph-related receptor protein tyrosine kinase gene segmentally expressed in the developing mouse hindbrain (1992), Oncogene, 7, 2499-2506.
Organisms: Mus musculus
Protein: Epha4 (Q03137), Fgfr4 (Q03142), Ddr1 (Q03146)
Source tissue: hindbrain
Names used: epithelial discoidin domain receptor 1; fibroblast growth factor receptor 4; receptor tyrosine kinase Sek

Schacke, H.; Schroder, H.C.; Gamulin, V.; Rinkevich, B.; Muller, I.M.; Muller, W.E. Molecular cloning of a tyrosine kinase gene from the marine sponge Geodia cydonium: a new member belonging to the receptor tyrosine kinase class II family (1994), Mol. Membr. Biol., 11, 101-107.
Organisms: Geodia cydonium
Protein: TK (P42159)
Localisation: membrane
Molecular weight: 68710 Da
Cloning: isolation and characterization of cDNA
Names used: class II receptor tyrosine kinase; GCTK

Kubota, T.; Hikono, H.; Sasaki, E.; Sakurai, M. Sequence of a bovine c-kit proto-oncogene cDNA (1994), Gene, 141, 305-306.
Organisms: Bos taurus
Protein: KIT (P43481)
Cloning: sequence of a bovine c-kit proto-oncogene cDNA
Names used: mast/stem cell growth factor receptor

Eichmann, A.; Marcelle, C.; Breant, C.; Le Douarin, N.M. Molecular cloning of Quek 1 and 2, two quail vascular endothelial growth factor (VEGF) receptor-like molecules (1996), Gene, 174, 3-8.
Organisms: Coturnix japonica
Protein: KDR (P52583)
Localisation: membrane (transmembrane protein)
Names used: vascular endothelial growth factor receptor 2

Eichmann, A.; Marcelle, C.; Breant, C.; Le Douarin, N.M. Two molecules related to the VEGF receptor are expressed in early endothelial cells during avian embryonic development (1993), Mech. Dev., 42, 33-48.
Organisms: Coturnix japonica
Protein: KDR (P52583)
Source tissue: embryo (endothelium); endothelium
Names used: Quek2; vascular endothelial growth factor receptor 2

Flamme, I.; Breier, G.; Risau, W. Vascular endothelial growth factor (VEGF) and VEGF receptor 2 (flk-1) are expressed during vasculogenesis and vascular differentiation in the quail embryo (1995), Dev. Biol., 169, 699-712.
Organisms: Coturnix japonica
Protein: KDR (P52583)
Source tissue: embryo (expressed during vasculogenesis and vascular differentiation in the quail embryo. flk-1 mRNA is present in the unincubated blastodisc at low levels and is largely upregulated during gastrulation at embryonic day 1. flk-1 mRNA is initially present in the entire mesoderm of day 1 embryos but from day 2 on is restricted to endothelial cells)
Names used: Flk-1; vascular endothelial growth factor receptor 2; VEGF receptor 2

Yamane, A.; Seetharam, L.; Yamaguchi, S.; Gotoh, N.; Takahashi, T.; Neufeld, G.; Shibuya, M. A new communication system between hepatocytes and sinusoidal endothelial cells in liver through vascular endothelial growth factor and Flt tyrosine kinase receptor family (Flt-1 and KDR/Flk-1) (1994), Oncogene, 9, 2683-2690.
Organisms: Rattus norvegicus
Protein: Flt1 (P53767)
Source tissue: liver
Names used: vascular endothelial growth factor receptor 1

Bohme, B.; Holtrich, U.; Wolf, G.; Luzius, H.; Grzeschik, K.H.; Strebhardt, K.; Rubsamen-Waigmann, H. PCR mediated detection of a new human receptor-tyrosine-kinase, HEK 2 (1993), Oncogene, 8, 2857-2862.
Organisms: Homo sapiens
Protein: EPHB3 (P54753)
Source tissue: brain; cell culture (epidermoid carcinoma cell line A431); heart; kidney; liver; lung; pancreas; placenta; skeletal muscle
Names used: ephrin type-B receptor 3; HEK 2

Becker, N.; Seitanidou, T.; Murphy, P.; Mattei, M.G.; Topilko, P.; Nieto, M.A.; Wilkinson, D.G.; Charnay, P.; Gilardi-Hebenstreit, P. Several receptor tyrosine kinase genes of the Eph family are segmentally expressed in the developing hindbrain (1994), Mech. Dev., 47, 3-17.
Organisms: Mus musculus
Protein: Ephb3 (P54754), Epha2 (Q03145)
Source tissue: hindbrain
Names used: ephrin type-A receptor 2; ephrin type-B receptor 3

Ciossek, T.; Lerch, M.M.; Ullrich, A. Cloning, characterization, and differential expression of MDK2 and MDK5, two novel receptor tyrosine kinases of the eck/eph family (1995), Oncogene, 11, 2085-2095.
Organisms: Mus musculus
Protein: Ephb3 (P54754), Ephb4 (P54761)
Natural substrates and products: important role in gestational growth and differentiation
Source tissue: embryo (expression is not primarily restricted to neuronal structures)
Names used: ephrin type-B receptor 3; ephrin type-B receptor 4

Imondi, R.; Wideman, C.; Kaprielian, Z. Complementary expression of transmembrane ephrins and their receptors in the mouse spinal cord: a possible role in constraining the orientation of longitudinally projecting axons (2000), Development, 127, 1397-1410.
Organisms: Mus musculus
Protein: Ephb3 (P54754)
Natural substrates and products: possible role for repulsive B-class Eph receptor/ligand interactions in constraining the orientation of longitudinal axon projections at the ventral midline
Names used: ephrin type-B receptor 3

Siever, D.A.; Verderame, M.F. Identification of a complete Cek7 receptor protein tyrosine kinase coding sequence and cDNAs of alternatively spliced transcripts (1994), Gene, 148, 219-226.
Organisms: Gallus gallus
Protein: EPHA5 (P54755)
Source tissue: embryo
Cloning: identification of a complete Cek7 receptor protein tyrosine kinase coding sequence and cDNAs of alternatively spliced transcripts
Names used: ephrin type-A receptor 5

Maisonpierre, P.C.; Barrezueta, N.X.; Yancopoulos, G.D. Ehk-1 and Ehk-2: two novel members of the Eph receptor-like tyrosine kinase family with distinctive structures and neuronal expression (1993), Oncogene, 8, 3277-3288.
Organisms: Rattus norvegicus
Protein: Epha5 (P54757)
Source tissue: brain
Names used: ephrin type-A receptor 5

Taylor, V.; Miescher, G.C.; Pfarr, S.; Honegger, P.; Breitschopf, H.; Lassmann, H.; Steck, A.J. Expression and developmental regulation of Ehk-1, a neuronal Elk-like receptor tyrosine kinase in brain (1994), Neuroscience, 63, 163-178.
Organisms: Rattus norvegicus
Protein: Epha5 (P54757)
Source tissue: brain (gene is expressed by all neurons of the adult brain, but mostly in the hippocampus, cerebral cortex and large neurons of the deep cerebellar nuclei, as well as the Purkinje and granular cells of the cerebellum)
Names used: ephrin type-A receptor 5

Valenzuela, D.M.; Rojas, E.; Griffiths, J.A.; Compton, D.L.; Gisser, M.; Ip, N.Y.; Goldfarb, M.; Yancopoulos, G.D. Identification of full-length and truncated forms of Ehk-3, a novel member of the Eph receptor tyrosine kinase family (1995), Oncogene, 10, 1573-1580.
Organisms: Rattus norvegicus
Protein: Epha7 (P54759)
Names used: Eph homologous kinase 3; ephrin type-A receptor 7

Bennett, B.D.; Wang, Z.; Kuang, W.J.; Wang, A.; Groopman, J.E.; Goeddel, D.V.; Scadden, D.T. Cloning and characterization of HTK, a novel transmembrane tyrosine kinase of the EPH subfamily (1994), J. Biol. Chem., 269, 14211-14218.
Organisms: Homo sapiens
Protein: EPHB4 (P54760)
Localisation: membrane (transmembrane protein)
Source tissue: brain (HTK appears to be expressed in fetal but not adult brain); cell culture (malignant cell lines); placenta
Cloning: HTK gene is located on chromosome 7
Names used: ephrin type-B receptor 4; HTK

Wilson, M.D.; Riemer, C.; Martindale, D.W.; Schnupf, P.; Boright, A.P.; Cheung, T.L.; Hardy, D.M.; Schwartz, S.; Scherer, S.W.; Tsui, L.C.; Miller, W.; Koop, B.F. Comparative analysis of the gene-dense ACHE/TFR2 region on human chromosome 7q22 with the orthologous region on mouse chromosome 5 (2001), Nucleic Acids Res., 29, 1352-1365.
Organisms: Homo sapiens
Protein: EPHB4 (P54760)
Names used: ephrin type-B receptor 4

Andres, A.C.; Reid, H.H.; Zurcher, G.; Blaschke, R.J.; Albrecht, D.; Ziemiecki, A. Expression of two novel eph-related receptor protein tyrosine kinases in mammary gland development and carcinogenesis (1994), Oncogene, 9, 1461-1467.
Organisms: Mus musculus
Protein: Ephb4 (P54761)
Source tissue: mammary gland (expression is induced during the proliferation of the mammary gland and down-regulated by its differentiation)
Names used: ephrin type-B receptor 4

Stein, E.; Cerretti, D.P.; Daniel, T.O. Ligand activation of ELK receptor tyrosine kinase promotes its association with Grb10 and Grb2 in vascular endothelial cells (1996), J. Biol. Chem., 271, 23588-23593.
Organisms: Homo sapiens
Protein: EPHB1 (P54762)
Names used: ephrin type-B receptor 1

Tang, X.X.; Biegel, J.A.; Nycum, L.M.; Yoshioka, A.; Brodeur, G.M.; Pleasure, D.E.; Ikegaki, N. cDNA cloning, molecular characterization, and chromosomal localization of NET(EPHT2), a human EPH-related receptor protein-tyrosine kinase gene preferentially expressed in brain (1995), Genomics, 29, 426-437.
Organisms: Homo sapiens
Protein: EPHB1 (P54762)
Natural substrates and products: NET potentially plays important roles in human neurogenesis
Source tissue: brain (fetal brain); cell culture (several human tumor cell lines derived from neuroectoderm including primitive neuroectodermal tumor, small cell lung carcinoma, and neuroblastoma express NET transcripts)
Names used: ephrin type-B receptor 1; NET

Crosier, P.S.; Lewis, P.M.; Hall, L.R.; Vitas, M.R.; Morris, C.M.; Beier, D.R.; Wood, C.R.; Crosier, K.E. Isolation of a receptor tyrosine kinase (DTK) from embryonic stem cells: structure, genetic mapping and analysis of expression (1994), Growth Factors, 11, 125-136.
Organisms: Mus musculus
Protein: Tyro3 (P55144)
Localisation: membrane (transmembrane protein)
Source tissue: bladder; brain; embryo (in mid-gestational embryos, DTK RNA is expressed in many tissues including brain, eye, thymus, lung, heart, gut, liver, testis and limbs); embryo (expressed during embryonic stem cell differentiation); ovary; testis
Cloning: DTK gene maps to mouse chromosome 2, band F
Names used: DTK; tyrosine-protein kinase receptor TYRO3

Lai, C.; Gore, M.; Lemke, G. Structure, expression, and activity of Tyro 3, a neural adhesion-related receptor tyrosine kinase (1994), Oncogene, 9, 2567-2578.
Organisms: Mus musculus
Protein: Tyro3 (P55144)
Source tissue: central nervous system (expression of the Tyro 3 gene is strongly up-regulated in neurons of the neocortex, cerebellum, and hippocampus after the day of birth, during periods of active synaptogenesis, and high expression is maintained in the adult CNS)
Post-translational modification: glycoprotein
Cloning: isolation of mouse cDNA clones encoding Tyro 3
Names used: tyrosine-protein kinase receptor TYRO3

Mark, M.R.; Scadden, D.T.; Wang, Z.; Gu, Q.; Goddard, A.; Godowski, P.J. Rse, a novel receptor-type tyrosine kinase with homology to Axl/Ufo, is expressed at high levels in the brain (1994), J. Biol. Chem., 269, 10720-10728.
Organisms: Homo sapiens, Mus musculus
Protein: TYRO3 (Q06418) [Homo sapiens]; Tyro3 (P55144) [Mus musculus]
Source tissue: brain [Homo sapiens]; cell culture (premegakaryocytopoietic cell lines CMK11-5 and Dami) [Homo sapiens]
Post-translational modification: glycoprotein [Mus musculus]
Cloning: expression in NIH3T3 cells [Mus musculus]; gene for rse is localized to human chromosome 15 [Homo sapiens]
Names used: receptor-type tyrosine kinase termed Rse [Homo sapiens]; tyrosine-protein kinase receptor TYRO3 [Mus musculus, Homo sapiens]

Schulz, N.T.; Paulhiac, C.I.; Lee, L.; Zhou, R. Isolation and expression analysis of tyro3, a murine growth factor receptor tyrosine kinase preferentially expressed in adult brain (1995), Brain Res. Mol. Brain Res., 28, 273-280.
Organisms: Mus musculus
Protein: Tyro3 (P55144)
Natural substrates and products: tyro3 may function as a novel neurotrophic factor receptor
Source tissue: brain (highest levels of tyro3 expression in neurons)
Names used: tyrosine-protein kinase receptor TYRO3

Ohashi, K.; Honda, S.; Ichinomiya, N.; Nakamura, T.; Mizuno, K. Molecular cloning and in situ localization in the brain of rat sky receptor tyrosine kinase (1995), J. Biochem., 117, 1267-1275.
Organisms: Rattus norvegicus
Protein: Tyro3 (P55146)
Source tissue: brain (Sky receptor may play an important role in development, function, and maintenance of specific neuronal populations in the central nervous system)
Names used: Sky receptor; sky receptor tyrosine kinase; tyrosine-protein kinase receptor TYRO3

D'Cruz, P.M.; Yasumura, D.; Weir, J.; Matthes, M.T.; Abderrahim, H.; LaVail, M.M.; Vollrath, D. Mutation of the receptor tyrosine kinase gene Mertk in the retinal dystrophic RCS rat (2000), Hum. Mol. Genet., 9, 645-651.
Organisms: Rattus norvegicus
Protein: Mertk (P57097)
Variants: mutation of the receptor tyrosine kinase gene Mertk in the retinal dystrophic RCS rat
Names used: proto-oncogene tyrosine-protein kinase MER

Liu, Y.; Tolbert, E.M.; Sun, A.M.; Dworkin, L.D. Primary structure of rat HGF receptor and induced expression in glomerular mesangial cells (1996), Am. J. Physiol., 271, F679-688.
Organisms: Rattus norvegicus
Protein: Met (P97523)
Natural substrates and products: tyrosine kinase receptor for hepatocyte growth factor
Localisation: membrane (transmembrane protein)
Source tissue: cell culture (mammary gland-derived epithelial cell line); kidney; liver; lung
Post-translational modification: glycoprotein
Names used: hepatocyte growth factor receptor

Pepper, M.S.; Soriano, J.V.; Menoud, P.A.; Sappino, A.P.; Orci, L.; Montesano, R. Modulation of hepatocyte growth factor and c-met in the rat mammary gland during pregnancy, lactation, and involution (1995), Exp. Cell Res., 219, 204-210.
Organisms: Rattus norvegicus
Protein: Met (P97523)
Names used: c-met; hepatocyte growth factor receptor

Tsujii, M.; Kawano, S.; Tsuji, S.; Ito, T.; Hayashi, N.; Horimoto, M.; Mita, E.; Nagano, K.; Masuda, E.; et al. Increased expression of c-met messenger RNA following acute gastric injury in rats (1994), Biochem. Biophys. Res. Commun., 200, 536-541.
Organisms: Rattus norvegicus
Protein: Met (P97523)
Natural substrates and products: increased c-met expression indicates that this gene may participate in the healing process of gastric mucosa after injury
Names used: hepatocyte growth factor receptor

Wallenius, V.R.; Rawet, H.; Skrtic, S.; Helou, K.; Qiu, Y.; Levan, G.; Ekberg, S.; Carlsson, B.; Isaksson, O.G.; Nakamura, T.; Jansson, J.O. Chromosomal localization of rat hepatocyte growth factor (Hgf) and HGF receptor (Met) and characterization of HGF receptor cDNA (1997), Mamm. Genome, 8, 661-667.
Organisms: Rattus norvegicus
Protein: Met (P97523)
Cloning: cloning of the complete coding region of the rat HGF receptor
Names used: hepatocyte growth factor receptor

Iwahara, T.; Fujimoto, J.; Wen, D.; Cupples, R.; Bucay, N.; Arakawa, T.; Mori, S.; Ratzkin, B.; Yamamoto, T. Molecular characterization of ALK, a receptor tyrosine kinase expressed specifically in the nervous system (1997), Oncogene, 14, 439-449.
Organisms: Mus musculus
Protein: Alk (P97793)
Natural substrates and products: ALK plays an important role in the development of the brain
Localisation: membrane (transmembrane protein)
Source tissue: nervous system
Names used: ALK tyrosine kinase receptor

Maroc, N.; Rottapel, R.; Rosnet, O.; Marchetto, S.; Lavezzi, C.; Mannoni, P.; Birnbaum, D.; Dubreuil, P. Biochemical characterization and analysis of the transforming potential of the FLT3/FLK2 receptor tyrosine kinase (1993), Oncogene, 8, 909-918.
Organisms: Mus musculus
Protein: Flt3 (Q00342)
Source tissue: gonad; hematopoietic cell; liver; placenta
Cloning: expression in Cos-1 cells
Names used: FL cytokine receptor; FLT3/FLK2 receptor tyrosine kinase

Matthews, W.; Jordan, C.T.; Wiegand, G.W.; Pardoll, D.; Lemischka, I.R. A receptor tyrosine kinase specific to hematopoietic stem and progenitor cell-enriched populations (1991), Cell, 65, 1143-1152.
Organisms: Mus musculus
Protein: Flt3 (Q00342)
Natural substrates and products: receptor may be a key signal transducing component in the totipotent hematopoietic stem cell and its immediate self-renewing progeny
Source tissue: brain; cell culture (expressed in populations enriched for stem cells and primitive uncommitted progenitors); hematopoietic cell
Names used: FL cytokine receptor

Rosnet, O.; Marchetto, S.; deLapeyriere, O.; Birnbaum, D. Murine Flt3, a gene encoding a novel tyrosine kinase receptor of the PDGFR/CSF1R family (1991), Oncogene, 6, 1641-1650.
Organisms: Mus musculus
Protein: Flt3 (Q00342)
Source tissue: gonad; placenta
Names used: FL cytokine receptor

Borycki, A.G.; Guillier, M.; Leibovitch, M.P.; Leibovitch, S.A. Molecular cloning of CSF-1 receptor from rat myoblasts. Sequence analysis and regulation during myogenesis (1992), Growth Factors, 6, 209-218.
Organisms: Rattus norvegicus
Protein: Csf1r (Q00495)
Natural substrates and products: mrfms gene products may play a role in the normal and neoplastic growth of muscular cells
Source tissue: myoblast (proliferating L6 alpha 1 myoblasts, mrfms gene is transcriptionally active only in undifferentiated myoblasts); spleen
Cloning: isolation of cDNA
Names used: macrophage colony stimulating factor I receptor

Faust, M.; Ebensperger, C.; Schulz, A.S.; Schleithoff, L.; Hameister, H.; Bartram, C.R.; Janssen, J.W. The murine ufo receptor: molecular cloning, chromosomal localization and in situ expression analysis (1992), Oncogene, 7, 1287-1293.
Organisms: Mus musculus
Protein: Axl (Q00993)
Natural substrates and products: ufo may function as a signal transducer between specific cell types of mesodermal origin
Source tissue: in adult animals ufo is expressed in cells forming organ capsules as well as in connective tissue structures
Names used: tyrosine-protein kinase receptor UFO

Rescigno, J.; Mansukhani, A.; Basilico, C. A putative receptor tyrosine kinase with unique structural topology (1991), Oncogene, 6, 1909-1913.
Organisms: Mus musculus
Protein: Axl (Q00993)
Source tissue: expressed in most cell lines and adult tissues examined except those of hematopoietic lineage. It is undetectable in undifferentiated teratocarcinoma cells, F9 and N Tera 2
Names used: Adhesion-related kinase; ark; tyrosine-protein kinase receptor UFO

Avivi, A.; Lax, I.; Ullrich, A.; Schlessinger, J.; Givol, D.; Morse, B. Comparison of EGF receptor sequences as a guide to study the ligand binding site (1991), Oncogene, 6, 673-676.
Organisms: Mus musculus
Protein: Egfr (Q01279)
Cloning: cloning and sequencing of the extracellular ligand binding domain of murine EGF-R
Names used: EGF-R; epidermal growth factor receptor

Avivi, A.; Skorecki, K.; Yayon, A.; Givol, D. Promoter region of the murine fibroblast growth factor receptor 2 (bek/KGFR) gene (1992), Oncogene, 7, 1957-1962.
Organisms: Mus musculus
Protein: Egfr (Q01279)
Names used: epidermal growth factor receptor; fibroblast growth factor receptor 2

Luetteke, N.C.; Phillips, H.K.; Qiu, T.H.; Copeland, N.G.; Earp, H.S.; Jenkins, N.A.; Lee, D.C. The mouse waved-2 phenotype results from a point mutation in the EGF receptor tyrosine kinase (1994), Genes Dev., 8, 399-413.
Organisms: Mus musculus
Protein: Egfr (Q01279)
Natural substrates and products: the mouse waved-2 phenotype results from a point mutation in the EGF receptor tyrosine kinase
Variants: the mouse waved-2 phenotype results from a point mutation in the EGF receptor tyrosine kinase
Names used: fibroblast growth factor receptor 2

Paria, B.C.; Das, S.K.; Andrews, G.K.; Dey, S.K. Expression of the epidermal growth factor receptor gene is regulated in mouse blastocysts during delayed implantation (1993), Proc. Natl. Acad. Sci. USA, 90, 55-59.
Organisms: Mus musculus
Protein: Egfr (Q01279)
Natural substrates and products: expression of the EGF-R gene in mouse blastocysts is tightly regulated by maternal steroid hormonal status
Source tissue: blastocyst
Names used: fibroblast growth factor receptor 2

Hovens, C.M.; Stacker, S.A.; Andres, A.C.; Harpur, A.G.; Ziemiecki, A.; Wilks, A.F. RYK, a receptor tyrosine kinase-related molecule with unusual kinase domain motifs (1992), Proc. Natl. Acad. Sci. USA, 89, 11818-11822.
Organisms: Mus musculus
Protein: Ryk (Q01887)
Localisation: membrane (transmembrane protein)
Post-translational modification: glycoprotein (five potential N-linked glycosylation sites)
Names used: tyrosine-protein kinase RYK

Kelman, Z.; Simon-Chazottes, D.; Guenet, J.L.; Yarden, Y. The murine vik gene (chromosome 9) encodes a putative receptor with unique protein kinase motifs (1993), Oncogene, 8, 37-44.
Organisms: Mus musculus
Protein: Ryk (Q01887)
Localisation: membrane (transmembrane protein)
Source tissue: embryo
Cloning: localized to chromosome 9
Names used: tyrosine-protein kinase RYK

Paul, S.R.; Merberg, D.; Finnerty, H.; Morris, G.E.; Morris, J.C.; Jones, S.S.; Kriz, R.; Turner, K.J.; Wood, C.R. Molecular cloning of the cDNA encoding a receptor tyrosine kinase-related molecule with a catalytic region homologous to c-met (1992), Int. J. Cell Cloning, 10, 309-314.
Organisms: Mus musculus
Protein: Ryk (Q01887)
Names used: tyrosine-protein kinase RYK

Simoneaux, D.K.; Fletcher, F.A.; Jurecic, R.; Shilling, H.G.; Van, N.T.; Patel, P.; Belmont, J.W. The receptor tyrosine kinase-related gene (ryk) demonstrates lineage and stage-specific expression in hematopoietic cells (1995), J. Immunol., 154, 1157-1166.
Organisms: Mus musculus
Protein: Ryk (Q01887)
Source tissue: hematopoietic cell; marrow cell (mature); no expression in myeloid precursors or B cell precursors; pre-T-cell; T-cell (expression in CD3-T cells, CD4-T cells and CD8-T cells at a low level); thymus (thymic epithelial cells)
Names used: tyrosine-protein kinase RYK

Yee, K.; Bishop, T.R.; Mather, C.; Zon, L.I. Isolation of a novel receptor tyrosine kinase cDNA expressed by developing erythroid progenitors (1993), Blood, 82, 1335-1343.
Organisms: Mus musculus
Protein: Ryk (Q01887)
Source tissue: hematopoietic stem cell
Names used: tyrosine-protein kinase RYK

Masiakowski, P.; Carroll, R.D. A novel family of cell surface receptors with tyrosine kinase-like domain (1992), J. Biol. Chem., 267, 26181-26190.
Organisms: Homo sapiens
Protein: ROR1 (Q01973), ROR2 (Q01974)
Localisation: membrane (transmembrane protein)
Names used: tyrosine-protein kinase transmembrane receptor ROR1; tyrosine-protein kinase transmembrane receptor ROR2

Reddy, U.R.; Phatak, S.; Pleasure, D. Human neural tissues express a truncated Ror1 receptor tyrosine kinase, lacking both extracellular and transmembrane domains (1996), Oncogene, 13, 1555-1559.
Organisms: Homo sapiens
Protein: ROR1 (Q01973)
Source tissue: central nervous system (fetal and adult human CNS, in human leukemia, lymphoma cell lines, and a variety of human cancers derived from neuroectoderm express a truncated Ror1 receptor tyrosine kinase, lacking both extracellular and transmembrane domains); heart; kidney; leukemia cell line (fetal and adult human CNS, in human leukemia, lymphoma cell lines, and a variety of human cancers derived from neuroectoderm express a truncated Ror1 receptor tyrosine kinase, lacking both extracellular and transmembrane domains); lung; lymphoma cell line (fetal and adult human CNS, in human leukemia, lymphoma cell lines, and a variety of human cancers derived from neuroectoderm express a truncated Ror1 receptor tyrosine kinase, lacking both extracellular and transmembrane domains)
Variants: fetal and adult human CNS, in human leukemia, lymphoma cell lines, and a variety of human cancers derived from neuroectoderm express a truncated Ror1 receptor tyrosine kinase, lacking both extracellular and transmembrane domains
Names used: tyrosine-protein kinase transmembrane receptor ROR1

Afzal, A.R.; Rajab, A.; Fenske, C.D.; Oldridge, M.; Elanko, N.; Ternes-Pereira, E.; Tuysuz, B.; Murday, V.A.; Patton, M.A.; Wilkie, A.O.; Jeffery, S. Recessive Robinow syndrome, allelic to dominant brachydactyly type B, is caused by mutation of ROR2 (2000), Nat. Genet., 25, 419-422.
Organisms: Homo sapiens
Protein: ROR2 (Q01974)
Natural substrates and products: recessive Robinow syndrome, allelic to dominant brachydactyly type B, is caused by loss of ROR2 activity
Localisation: membrane
Variants: recessive Robinow syndrome, allelic to dominant brachydactyly type B, is caused by loss of ROR2 activity. The identification of mutations in three distinct domains containing Frizzled-like, kringle and tyrosine kinase motifs indicates that these are all essential for ROR2 function
Names used: tyrosine-protein kinase transmembrane receptor ROR2

Oldridge, M.; Fortuna, A.M.; Maringa, M.; Propping, P.; Mansour, S.; Pollitt, C.; DeChiara, T.M.; Kimble, R.B.; Valenzuela, D.M.; Yancopoulos, G.D.; Wilkie, A.O. Dominant mutations in ROR2, encoding an orphan receptor tyrosine kinase, cause brachydactyly type B (2000), Nat. Genet., 24, 275-278.
Organisms: Homo sapiens
Protein: ROR2 (Q01974)
Natural substrates and products: dominant mutations in ROR2, encoding an orphan receptor tyrosine kinase, cause brachydactyly type B
Variants: dominant mutations in ROR2, encoding an orphan receptor tyrosine kinase, cause brachydactyly type B
Names used: tyrosine-protein kinase transmembrane receptor ROR2

Schwabe, G.C.; Tinschert, S.; Buschow, C.; Meinecke, P.; Wolff, G.; Gillessen-Kaesbach, G.; Oldridge, M.; Wilkie, A.O.; Komec, R.; Mundlos, S. Distinct mutations in the receptor tyrosine kinase gene ROR2 cause brachydactyly type B (2000), Am. J. Hum. Genet., 67, 822-831.
Organisms: Homo sapiens
Protein: ROR2 (Q01974)
Natural substrates and products: distinct mutations in the receptor tyrosine kinase gene ROR2 cause brachydactyly type B
Variants: distinct mutations in the receptor tyrosine kinase gene ROR2 cause brachydactyly type B
Names used: tyrosine-protein kinase transmembrane receptor ROR2

Van Bokhoven, H.; Celli, J.; Kayserili, H.; van Beusekom, E.; Balci, S.; Brussel, W.; Skovby, F.; Kerr, B.; Percin, E.F.; Akarsu, N.; Brunner, H.G. Mutation of the gene encoding the ROR2 tyrosine kinase causes autosomal recessive Robinow syndrome (2000), Nat. Genet., 25, 423-426.
Organisms: Homo sapiens
Protein: ROR2 (Q01974)
Natural substrates and products: mutation of the gene encoding the ROR2 tyrosine kinase causes autosomal recessive Robinow syndrome
Variants: mutation of the gene encoding the ROR2 tyrosine kinase causes autosomal recessive Robinow syndrome
Names used: tyrosine-protein kinase transmembrane receptor ROR2

Calvert, J.T.; Riney, T.J.; Kontos, C.D.; Cha, E.H.; Prieto, V.G.; Shea, C.R.; Berg, J.N.; Nevin, N.C.; Simpson, S.A.; Pasyk, K.A.; Speer, M.C.; Peters, K.G.; Marchuk, D.A. Allelic and locus heterogeneity in inherited venous malformations (1999), Hum. Mol. Genet., 8, 1279-1289.
Organisms: Homo sapiens
Protein: TEK (Q02763)
Variants: R849W or the Y897S: the receptors containing either mutation show ligand-independent hyperphosphorylation, resulting in dominantly inherited venous malformations
Names used: angiopoietin 1 receptor; Tie2

Vikkula, M.; Boon, L.M.; Carraway, K.L.; Calvert, J.T.; Diamonti, A.J.; Goumnerov, B.; Pasyk, K.A.; Marchuk, D.A.; Warman, M.L.; Cantley, L.C.; Mulliken, J.B.; Olsen, B.R. Vascular dysmorphogenesis caused by an activating mutation in the receptor tyrosine kinase TIE2 (1996), Cell, 87, 1181-1190.
Organisms: Homo sapiens
Protein: TEK (Q02763)
Natural substrates and products: vascular dysmorphogenesis caused by an activating mutation in the receptor tyrosine kinase TIE2
Names used: angiopoietin 1 receptor; Tie2

Ziegler, S.F.; Bird, T.A.; Schneringer, J.A.; Schooley, K.A.; Baum, P.R. Molecular cloning and characterization of a novel receptor protein tyrosine kinase from human placenta (1993), Oncogene, 8, 663-670.
Organisms: Homo sapiens
Protein: TEK (Q02763)
Source tissue: brain (at a low level); embryo (strongly expressed in ES cells and later stages of embryos, but at low levels in midgestation embryos, also expressed at a low level in neural precursor cells from 10-day embryos, but at high levels in embryonic day 15 and neonatal brains); kidney; lung; placenta; umbilical vein endothelium
Molecular weight: 140000 Da
Cloning: transfected into COS-7 cells
Names used: angiopoietin 1 receptor

Dumont, D.J.; Gradwohl, G.J.; Fong, G.H.; Auerbach, R.; Breitman, M.L. The endothelial-specific receptor tyrosine kinase, tek, is a member of a new subfamily of receptors (1993), Oncogene, 8, 1293-1301.
Organisms: Mus musculus
Protein: Tek (Q02858)
Source tissue: endothelium (endothelial cells and their progenitors)
Molecular weight: 140000 Da
Cloning: cDNA introduced into COS cells
Names used: angiopoietin 1 receptor; RTK; Tek receptor tyrosine kinase

Dumont, D.J.; Yamaguchi, T.P.; Conlon, R.A.; Rossant, J.; Breitman, M.L. Tek, a novel tyrosine kinase gene located on mouse chromosome 4, is expressed in endothelial cells and their presumptive precursors (1992), Oncogene, 7, 1471-1480.
Organisms: Mus musculus
Protein: Tek (Q02858)
Natural substrates and products: tek receptor tyrosine kinase may be critically involved in the determination and/or maintenance of cells of the endothelial lineage
Source tissue: endothelium (endothelial cells and their progenitors)
Cloning: tek, which maps to mouse chromosome 4 between the brown and pmv-23 loci
Names used: angiopoietin 1 receptor

Horita, K.; Yagi, T.; Kohmura, N.; Tomooka, Y.; Ikawa, Y.; Aizawa, S. A novel tyrosine kinase, hyk, expressed in murine embryonic stem cells (1992), Biochem. Biophys. Res. Commun., 189, 1747-1753.
Organisms: Mus musculus
Protein: Tek (Q02858)
Source tissue: brain; embryonic stem cell; in adult tissues it is expressed ubiquitously
Names used: angiopoietin 1 receptor; HYK

Runting, A.S.; Stacker, S.A.; Wilks, A.F. Tie2, a putative protein tyrosine kinase from a new class of cell surface receptor (1993), Growth Factors, 9, 99-105.
Organisms: Mus musculus
Protein: Tek (Q02858)
Localisation: membrane (transmembrane protein)
Source tissue: lung
Post-translational modification: glycoprotein
Molecular weight: 145000 Da
Names used: angiopoietin 1 receptor

Sato, T.N.; Qin, Y.; Kozak, C.A.; Audus, K.L. Tie-1 and tie-2 define another class of putative receptor tyrosine kinase genes expressed in early embryonic vascular system (1993), Proc. Natl. Acad. Sci. USA, 90, 9355-9358.
Organisms: Bos taurus, Mus musculus
Protein: TEK (Q06807) [Bos taurus]; Tek (Q02858), Tie1 (Q06806) [Mus musculus]
Source tissue: cell culture (acute myelogenic cell line) [Mus musculus]; embryo (expressed in early embryonic vascular system) [Mus musculus, Bos taurus]; endothelium [Mus musculus]; endothelium (maternal decidual vascular endothelial cells) [Mus musculus]; vascular system (early embryonic) [Mus musculus]; vascular system (expressed in early embryonic vascular system) [Mus musculus, Bos taurus]
Names used: angiopoietin 1 receptor [Mus musculus, Bos taurus]

Schnurch, H.; Risau, W. Expression of tie-2, a member of a novel family of receptor tyrosine kinases, in the endothelial cell lineage (1993), Development, 119, 957-968.
Organisms: Bos taurus, Mus musculus
Protein: TIE1 (Q06805) [Bos taurus]; Tek (Q02858) [Mus musculus]
Source tissue: endothelium (gene is expressed specifically in the endothelial lineage, present in endothelial cell precursors, angioblasts, and also in endothelial cells of sprouting blood vessels) [Mus musculus]; throughout development and in all organs and tissues so far examined. tie-2 is down-regulated in the adult [Mus musculus]
Names used: angiopoietin 1 receptor [Mus musculus]; Tie2 [Mus musculus]; tyrosine-protein kinase receptor Tie-1 [Bos taurus]

Ellis, C.; Kasmi, F.; Ganju, P.; Walls, E.; Panayotou, G.; Reith, A.D. A juxtamembrane autophosphorylation site in the Eph family receptor tyrosine kinase, Sek, mediates high affinity interaction with p59fyn (1996), Oncogene, 12, 1727-1736.
Organisms: Mus musculus
Protein: Epha4 (Q03137)
Substrates and products: ATP + protein -> ADP + protein tyrosine phosphate (Y602 is a major site of in vitro autophosphorylation in Sek, Y596 is phosphorylated to a lower stoichiometry)
Source tissue: keratinocyte
Post-translational modification: glycoprotein; phosphoprotein (Y602 is a major site of in vitro autophosphorylation in Sek, Y596 is phosphorylated to a lower stoichiometry)
Molecular weight: 130000 Da
Cloning: bacterially expressed gst-Sek kinase domain fusion protein autophosphorylated exclusively on tyrosine residues
Names used: ephrin type-A receptor 4; receptor tyrosine kinase Sek